diazepinylbenzoic acid
Ovis aries, Comparative Toxicogenomics Database, MeSH C438269

Interactions in context:
- diazepinylbenzoic acid inhibits the reaction [[triphenyltin chloride results in increased abundance of triphenyltin] which results in increased expression of ABCA1 mRNA] (PMID 35998708)
- diazepinylbenzoic acid inhibits the reaction [[triphenyltin chloride results in increased abundance of triphenyltin] which results in increased expression of ABCA1 protein] (PMID 35998708)
- diazepinylbenzoic acid inhibits the reaction [[triphenyltin chloride results in increased abundance of triphenyltin] which results in increased expression of STAR mRNA] (PMID 35998708)
